Relations of Homo sapiens MTUS2 in Comparative Toxicogenomics Database, through Pathway Commons
Pathway Commons computed the links between genes from records about chemicals. Many just mean that two genes share a chemical or a treatment in the cited papers.

MTUS2 has its expression controlled by NOG [PMID 27188386].
MTUS2 is affected by 17beta-hydroxy-5alpha-androstan-3-one [PMID 29581250]; Aflatoxin B2 alpha [PMID 30157460]; Arsenic [PMID 25304211]; benzo[a]pyrene [PMID 27901495]; bis(2-ethylhexyl) phthalate [PMID 31163220]; bisphenol A [PMID 31601247]; cadmium atom [PMID 33040242]; cyclosporin A [PMID 27989131]; dorsomorphin [PMID 27188386]; entinostat [PMID 27188386]; fulvestrant [PMID 31601247]; silicon dioxide [PMID 23806026]; sodium arsenite [PMID 28589171, 29301061, 37682722]; triclosan [PMID 30510588]; valproic acid [PMID 23179753, 24383497, 26272509, 27188386, 28001369, 29154799].